acetosulfame
Homo sapiens, Comparative Toxicogenomics Database, MeSH C006362

Acetosulfame results in increased activity of protein:
- TRPV1 (PMID 17567713)
